A KEGG BRITE hierarchy

Pesticides:
Fungicides
  Aliphatic nitrogen fungicides
    C18498 Cymoxanil
    C18723 Dodine
    C18568 Iminoctadine acetate
  Amide fungicides
    C18581 Amisulbrom
    C10929 Benalaxyl
    C18547 Boscalid
    C11255 Carboxin
    C10932 Carpropamid
    C18573 Cyazofamid
    C18516 Cyflufenamid
    C18820 Dichlofluanid
    C18518 Diclocymet
    C18833 Fenfuram
    C18593 Fenhexamid
    C18519 Fenoxanil
    C18464 Fluopicolide
    C18521 Flusulfamide
    C18502 Flutolanil
    C10941 Furalaxyl
    C18503 Furametpyr
    C18522 Mandipropamid
    C18548 Mepronil
    C18626 Metalaxyl-M
    C18800 Ofurace
    C18753 Oxadixyl
    C10956 Oxycarboxin
    C18480 Pefurazoate
    C18482 Penthiopyrad
    C11182 Prochloraz
    C18550 Tiadinil
    C18899 Tolylfluanid
    C10960 Triforine
    C18903 Zoxamide
  Antibiotic fungicides
    C02010 Blasticidin S
    C17968 Kasugamycin
    C08073 Natamycin
    C06624 Oxytetracycline
    C00413 Streptomycin
    C12112 Validamycin A
  Carbamate fungicides
    C10896 Benomyl
    C18415 Benthiavalicarb isopropyl
    C10897 Carbendazim
    C11077 Diethofencarb
    C18866 Iprovalicarb
    C18421 Propamocarb hydrochloride
    C18885 Propamocarb
    C22042 Pyribencarb
    C14432 Thiophanate-methyl
  Conazole fungicides
    C18701 Azaconazole
    C18704 Bromuconazole
    C18459 Difenoconazole
    C18456 Cyproconazole
    C18720 Diniconazole
    C18739 Enilconazole
    C18461 Fenbuconazole
    C18733 Flusilazole
    C18734 Flutriafol
    C18466 Hexaconazole
    C18468 Imibenconazole
    C18471 Ipconazole
    C18476 Metconazole
    C18477 Myclobutanil
    C18572 Oxpoconazole fumarate
    C18801 Penconazole
    C11121 Propiconazole
    C18888 Prothioconazole
    C18544 Simeconazole
    C18489 Tebuconazole
    C18490 Tetraconazole
    C11156 Triadimefon
    C11127 Triadimenol
    C18493 Triflumizole
    C18815 Triticonazole
    C18494 Uniconazole P
  Copper fungicides
    C18712 Copper hydroxide
    C18713 Copper sulfate
    C18714 Cuprous oxide
    C18879 Oxine-copper
  Dicarboximide fungicides
    C18754 Captafol
    C14438 Captan
    C10979 Chlozolinate
    C18591 Famoxadone
    C18551 Fluoroimide
    C18860 Folpet
    C11208 Iprodione
    C10986 Procymidone
    C10981 Vinclozolin
  Dithiocarbamate fungicides
    C18449 Amobam
    C18457 Dazomet
    C11223 Ferbam
    C15231 Maneb
    C15225 Manzeb
    C18424 Metam-sodium
    C18144 Metiram
    C18748 Nabam
    C18450 Propineb
    C18628 Thiadiazin
    C11160 Thiram
    C15232 Zineb
    C15229 Ziram
  Inorganic fungicides
    C00087 Sulfur
    C13377 Mercuric chloride
    C18670 Mercuric oxide
  Morpholine fungicides
    C18583 Dimethomorph
    C18786 Dodemorph
    C18787 Fenpropimorph
  Organochlorine fungicides
    C18445 Chloropicrin
    C11037 Chlorothalonil
    C14292 Dichlorophen
    C11042 Hexachlorobenzene
    C18611 Phthalide
    C14338 Quintozene
    C18897 Tecnazene
  Organophosphorus fungicides
    C14436 Edifenphos
    C18401 Fosetyl
    C15230 Iprobenfos
    C18761 Pyrazophos
    C18407 Tolclofos-methyl
  Organotin fungicides
    C18728 Fentin acetate
    C18729 Fentin hydroxide
  Pyridine fungicides
    C18578 Fluazinam
    C22042 Pyribencarb
    C18804 Pyrifenox
  Pyrimidine fungicides
    C10914 Cyprodinil
    C18776 Bupirimate
    C11226 Fenarimol
    C18579 Ferimzone
    C10919 Mepanipyrim
    C11185 Nuarimol
    C11180 Pyrimethanil
  Quinone fungicides
    C18574 Dithianon
    C11342 Oxolinic acid
  Strobilurin fungicides
    C18558 Azoxystrobin
    C11017 Kresoxim-methyl
    C18559 Metominostrobin
    C18560 Orysastrobin
    C18561 Pyraclostrobin
    C22042 Pyribencarb
    C18562 Trifloxystrobin
  Thiazole fungicides
    C18752 Octhilinone
    C07131 Thiabendazole
    C18505 Thifluzamide
  Others
    C06588 Biphenyl
    C11258 Bitertanol
    C13034 Bronopol
    C18706 Butylamine
    C11000 Dichloran
    C18458 Diclomezine
    C18721 Dinobuton
    C18460 Echlomezole
    C14268 Fenpiclonil
    C18726 Fenpropidin
    C18462 Fludioxonil
    C18737 Fuberidazole
    C11111 Isoprothiolane
    C18746 Methasulfocarb
    C18447 Methyl bromide
    C18448 Methyl iodide
    C18751 Nitrapyrin
    C18873 Nitrothal-isopropyl
    C11012 Pencycuron
    C11151 Phenylmercury acetate
    C06701 Phosphonate
    C18483 Probenazole
    C18487 Pyroquilon
    C18575 Quinoxaline
    C18892 Quinoxyfen
    C11124 Spiroxamine
    C18492 Tricyclazole
Herbicides
  Amide herbicides
    C18350 Asulam
    C14568 Bromobutide
    C18497 Cafenstrole
    C18499 Dimethenamid
    C18722 Diphenamid
    C18501 Fentrazamide
    C18851 Flucarbazone-sodium
    C18736 Fomesafen
    C18504 Isoxaben
    C14525 Mefenacet
    C18868 Napropamide
    C18869 Naptalam
    C18481 Penoxsulam
    C14333 Propyzamide
  Anilide herbicides
    C10928 Alachlor
    C10925 Acetochlor
    C10931 Butachlor
    C10907 Cloransulam-methyl
    C18821 Diclosulam
    C18718 Dimethachlor
    C18500 Etobenzanid
    C18850 Florasulam
    C18731 Flufenacet
    C18852 Flumetsulam
    C18743 Mefluidide
    C10953 Metolachlor
    C18867 Metosulam
    C18882 Pentanochlor
    C14517 Pretilachlor
    C18759 Propachlor
    C14229 Propanil
    C10959 Thenylchlor
  Arsenical herbicides
    C07308 Cacodylate
    C07294 Methylarsonate
  Benzoic acid herbicides
    C10915 Bispyribac
    C18453 Bispyribac-sodium
    C14744 Dacthal
    C18779 Clopyralid
    C18597 Dicamba
    C18890 Pyriminobac
    C18486 Pyriminobac-methyl
    C18805 Pyrithiobac-sodium
    C18806 Quinclorac
    C18891 Quinmerac
    C18767 2,3,6-TBA
  Bipyridinium herbicides
    C18577 Diquat
    C14701 Paraquat
  Carbanilate herbicides
    C11075 Carbetamide
    C14506 Chlorpropham
    C18417 Desmedipham
    C18420 Phenmedipham
    C18887 Propham
  Cyclohexene oxime herbicides
    C18772 Alloxydim
    C18705 Butroxydim
    C18609 Clethodim
    C10913 Cycloxydim
    C18539 Sethoxydim
    C18540 Tepraloxydim
    C18769 Tralkoxydim
  Dinitroaniline herbicides
    C21273 Benfluralin
    C18785 Dinitramine
    C18827 Ethalfluralin
    C18730 Fluchloralin
    C18877 Oryzalin
    C11019 Pendimethalin
    C18884 Prodiamine
    C14343 Trifluralin
  Diphenyl ether herbicide
    C22041 Acifluorfen
    C11066 Bifenox
    C18732 Fluoroglycofen
    C18881 Oxyfluorfen
  Inorganic herbicides
    C18773 Ammonium sulfamate
    C18765 Sodium chlorate
  Imidazolinone herbicides
    C18598 Imazamox
    C05076 Imazaquin
    C18864 Imazapyr
    C18865 Imazethapyr
  Nitrile herbicides
    C04178 Bromoxynil
    C11040 Dichlobenil
    C18546 Ioxynil
    C18740 Ioxynil octanoate
    C18613 Pyraclonil
  Nitrophenol herbicides
    C18671 Dinoterb
    C18653 DNOC
  Organophosphorus herbicides
    C18394 Anilofos
    C18703 Bensulide
    C06457 Bialaphos
    C11022 Butamifos
    C18789 Fosamine
    C05042 Glufosinate
    C01705 Glyphosate
    C18565 Glyphosate-monoammonium
    C18564 Glyphosate-isopropylammonium
    C18758 Piperophos
  Phenoxy herbicides
    C18531 Clomeprop
    C18607 Cyhalofop-butyl
    C14404 2,4-DB
    C03664 2,4-Dichlorophenoxyacetate
    C18716 Diclofop
    C04871 Haloxyfop
    C18528 MCPA
    C18741 MCPA-thioethyl
    C18529 2-Methyl-4-chlorophenoxybutyric acid
    C18742 Mecoprop
    C18608 Mecoprop-P
    C18886 Propaquizafop
    C18763 Quizalofop
    C18530 Quizalofop-ethyl
    C18764 Quizalofop-P-tefuryl
  Phenylurea herbicides
    C18817 Chlorotoluron
    C18427 Daimuron
    C18783 Dimefuron
    C18428 Diuron
    C18853 Fluometuron
    C11005 Isoproturon
    C11007 Linuron
    C18792 Methyldymron
    C11011 Metoxuron
    C18794 Monolinuron
    C18435 Siduron
    C18812 Thidiazuron
  Pyrazole herbicides
    C18555 Benzofenap
    C18717 Difenzoquat
    C10948 Metazachlor
    C18554 Pyraflufen-ethyl
    C11123 Pyrazolate
    C18556 Pyrazoxyfen
  Pyridine herbicides
    C18549 Diflufenican
    C18826 Dithiopyr
    C18858 Fluroxypyr
    C14310 Picloram
    C11032 Trichlopyr
  Sulfonylurea herbicides
    C18438 Azimsulfuron
    C10937 Bensulfuron-methyl
    C18777 Chlorimuron
    C10943 Chlorimuron-ethyl
    C18818 Cinosulfuron
    C18439 Cyclosulfamuron
    C05071 Chlorsulfuron
    C18440 Ethoxysulfuron
    C18441 Flazasulfuron
    C18429 Flucetosulfuron
    C18855 Flupyrsulfuron-methyl sodium
    C18442 Halosulfuron-methyl
    C18443 Imazosulfuron
    C18431 Iodosulfuron-methyl-sodium
    C10946 Metsulfuron-methyl
    C10949 Nicosulfuron
    C18883 Primisulfuron
    C18889 Pyrazosulfuron
    C18444 Pyrazosulfuron-ethyl
    C10952 Rimsulfuron
    C18895 Sulfometuron
    C10957 Thifensulfuron-methyl
    C10961 Triasulfuron
    C18901 Triflusulfuron-methyl
    C18900 Tribenuron
  Thiocarbamate herbicides
    C18780 Cycloate
    C14571 Dimepiperate
    C11081 EPTC
    C14526 Esprocarb
    C11086 Molinate
    C18755 Pebulate
    C18760 Prosulfocarb
    C18422 Pyributicarb
    C14428 Thiobencarb
    C18898 Tiocarbazil
    C18813 Tri-allate
  Triazine herbicides
    C18700 Ametryn
    C06551 Atrazine
    C14299 Cyanazine
    C18537 Dimethametryn
    C14186 Prometon
    C18542 Prometryn
    C14312 Propazine
    C11172 Simazine
    C14457 Simetryn
    C18768 Terbumeton
    C18810 Terbuthylazine
    C18811 Terbutryn
    C18814 Trietazine
  Triazinone herbicides
    C10926 Hexazinone
    C10930 Metamitron
    C14332 Metribuzin
  Uracil herbicides
    C10911 Bromacil
    C11200 Lenacil
    C10963 Terbacil
  Urea herbicides
    C18425 Cumyluron
    C18432 Isouron
    C10909 Methabenzthiazuron
    C11188 Neburon
    C18436 Tebuthiuron
  Others
    C01471 Acrolein
    C02001 Allyl alcohol
    C11261 Amitrole
    C18775 Benazolin
    C18452 Benfuresate
    C10964 Benoxacor
    C18594 Bentazone-sodium
    C18536 Benzobicyclon
    C11094 Carfentrazone-ethyl
    C18570 Chloridazon
    C06755 Chloroacetic acid
    C10903 Cinmethylin
    C11095 Clomazone
    C18782 Dichlormid
    C18719 Dimethipin
    C18600 Dalapon
    C18724 Endothal-disodium
    C18829 Ethofumesate
    C18831 Fenchlorazole-ethyl
    C18832 Fenclorim
    C18788 Flamprop-M
    C18543 Flupoxam
    C18854 Flupropanate
    C18857 Fluridone
    C11100 Flurochloridone
    C18859 Fluthiacet
    C10908 Fluthiacet-methyl
    C18735 Fluxofenim
    C18470 Indanofan
    C18874 Norflurazon
    C18878 Oxabetrinil
    C18496 Oxadiazon
    C18571 Oxaziclomefone
    C18592 Pentoxazone
    C18803 Pyridate
    C18485 Pyriftalid
    C18584 Quinoclamin
    C11150 TCA
    C18808 TCA-sodium
Insecticides
  Arsenical insecticides
    C18647 Calcium arsenate
    C18648 Lead arsenate
  Carbamate insecticides
    C18414 Alanycarb
    C11015 Aldicarb
    C14433 Bendiocarb
    C11073 Benfuracarb
    C18645 Butocarboxim
    C18646 Butoxycarboxim
    C07491 Carbaryl
    C14291 Carbofuran
    C18416 Carbosulfan
    C18649 Ethiofencarb
    C14425 Fenobucarb
    C11078 Fenoxycarb
    C18650 Furathiocarb
    C18418 Isoprocarb
    C18651 Methiocarb
    C11196 Methomyl
    C18747 Metolcarb
    C18419 Oxamyl
    C11079 Pirimicarb
    C14334 Propoxur
    C18423 Thiodicarb
    C18652 Thiofanox
    C18771 XMC
    C14579 Xylylcarb
  Neonicotinoid insecticides
    C18507 Acetamiprid
    C18508 Clothianidin
    C18509 Dinotefuran
    C11110 Imidacloprid
    C18511 Nitenpyram
    C18512 Thiacloprid
    C18513 Thiamethoxam
  Nereistoxin insecticides
    C18563 Bensultap
    C11080 Cartap
    C11473 Thiocyclam
  Organochlorine insecticides
    C18738 BHC
    C14176 Chlordane
    C04623 DDT
    C11090 Endosulfan
    C07075 Lindane
    C11043 Methoxychlor
    C02575 Pentachlorophenol
  Organophosphorus insecticides
    C18702 Azamethiphos
    C18644 Azinphos-ethyl
    C11018 Azinphos-methyl
    C18395 Cadusafos
    C18677 Chlorethoxyfos
    C18654 Chlorfenvinphos
    C18686 Chlormephos
    C14322 Chlorpyrifos
    C14520 Chlorpyrifos-methyl
    C18397 Cyanophos
    C18655 Demeton-S-methyl
    C14324 Diazinon
    C14430 Dichlorvos
    C18656 Dicrotophos
    C14326 Dimethoate
    C18400 Disulfoton
    C14434 EPN
    C18725 Ethion
    C18687 Ethoprophos
    C18658 Famphur
    C14442 Fenitrothion
    C14420 Fenthion
    C18660 Heptenophos
    C14580 Isoxathion
    C07497 Malathion
    C18661 Mecarbam
    C18745 Methacrifos
    C14431 Methidathion
    C07971 Metrifonate
    C18688 Mevinphos
    C18663 Monocrotophos
    C18749 Naled
    C18662 Omethoate
    C18664 Oxydemeton-methyl
    C06604 Parathion
    C14228 Parathion-methyl
    C14429 Phenthoate
    C18690 Phorate
    C11028 Phosalone
    C18756 Phosmet
    C18689 Phosphamidon
    C18757 Phoxim
    C18403 Pirimiphos-methyl
    C18404 Profenofos
    C18405 Prothiofos
    C18406 Pyraclofos
    C18762 Pyridafenthion
    C11030 Quinalphos
    C18691 Sulfotep
    C18692 Tebupirimfos
    C18809 Temefos
    C18693 Terbufos
    C14513 Tetrachlorvinphos
    C18665 Thiometon
    C18657 Triazophos
    C18666 Vamidothion
  Phosphoramido insecticides
    C14426 Acephate
    C18659 Fenamiphos
    C18667 Methamidophos
    C18669 Propetamphos
  Pyrazole insecticides
    C18454 Chlorantraniliprole
    C18552 Ethiprole
    C11099 Fipronil
    C11126 Tebufenpyrad
    C18491 Tolfenpyrad
  Pyrethroid insecticides
    C18408 Acrinathrin
    C10980 Bifenthrin
    C14337 Bioallethrin
    C16810 Bioresmethrin
    C18409 Cycloprothrin
    C10982 Cyfluthrin
    C10983 Cyhalothrin
    C10984 Cypermethrin
    C18715 alpha-Cypermethrin
    C12962 Cyphenothrin
    C10985 Deltamethrin
    C18524 Empenthrin
    C18147 Esfenvalerate
    C18410 Etofenprox
    C18411 Fenpropathrin
    C10988 Fenvalerate
    C14524 Flucythrinate
    C14388 Permethrin
    C14387 Phenothrin
    C18510 Prallethrin
    C10991 Resmethrin
    C18412 Silafluofen
    C18790 tau-Fluvalinate
    C10992 Tefluthrin
    C18373 Tetramethrin
    C18413 Tralomethrin
    C13410 Transfluthrin
  Acaricides
    C18535 Acequinocyl
    C10995 Amitraz
    C11092 Azocyclotin
    C18589 Bifenazate
    C14514 Chinomethionat
    C11025 Coumaphos
    C18545 Cyenopyrafen
    C18517 Cyflumetofen
    C11093 Cyhexatin
    C18781 Diafenthiuron
    C14301 Dicofol
    C18446 Dienochlor
    C18495 Etoxazole
    C18727 Fenazaquin
    C15435 Fenbutatin oxide
    C11084 Fenothiocarb
    C11098 Fenpyroximate
    C18595 Fluacrypyrim
    C18668 Formetanate
    C18467 Hexythiazox
    C18602 Propargite
    C18603 Pyrimidifen
    C18553 Spirodiclofen
    C18451 Tetradifon
  Nematicides
    C18627 1,3-Dichloropropene
    C18402 Fosthiazate
    C18469 Imicyafos
    C18587 Methyl isothiocyanate
  Others
    C18455 Chlorfenapyr
    C18816 Cryolite
    C18463 Flonicamid
    C18520 Flubendiamide
    C10994 Hydramethylnon
    C18862 Hydroprene
    C18569 Indoxacarb
    C18523 Metaflumizone
    C18557 Milbemectin
    C00745 Nicotine
    C18863 2-(Octylthio)ethanol
    C18614 Pyridaben
    C18484 Pyridalyl
    C07593 Rotenone
    C18894 Spinetoram
    C18488 Spiromesifen
    C18807 Spirotetramat
    C18766 Sulfluramid
    C18770 Triazamate
Insect growth regulators
  Antifeedants
    C18590 Pymetrozine
  Chitin synthesis inhibitors
    C10912 Buprofezin
    C18426 Chlorfluazuron
    C14147 Cyromazine
    C14427 Diflubenzuron
    C18430 Flufenoxuron
    C18861 Hexaflumuron
    C18434 Lufenuron
    C18875 Novaluron
    C18876 Noviflumuron
    C18437 Teflubenzuron
    C18615 Triflumuron
  Juvenile hormone mimics
    C14308 Methoprene
    C18605 Pyriproxyfen
  Mite growth regulators
    C18576 Clofentezine
  Moulting hormone agonists
    C18515 Chromafenozide
    C18791 Halofenozide
    C18525 Methoxyfenozide
    C18526 Tebufenozide
Plant growth regulators
  Auxins
    C18533 alpha-Naphthylacetamide
    C07088 4-Chlorophenoxyacetate
    C11020 2,4-DP
    C00954 Indole-3-acetate
    C13014 1-Naphthylacetic acid
    C18534 1-Naphthaleneacetic acid sodium salt
    C18750 2-Napthyloxyacetic acid
  Cytokinins
    C11263 6-Benzylaminopurine
    C04083 N6-(delta2-Isopentenyl)-adenine
  Growth inhibitors / retardants
    C18774 Ancymidol
    C18582 Butralin
    C18585 Chlormequat
    C18708 Chlorphonium chloride
    C10996 Daminozide
    C18849 Flumetralin
    C18856 Flurecol
    C18465 Flurprimidol
    C18825 Dikegulac
    C18475 Mepiquat chloride
    C18479 Paclobutrazol
  Growth stimulators
    C18604 Forchlorfenuron
    C11103 Hymexazol
  Others
    C18586 Calcium formate
    C00114 Choline
    C18819 Cloxyfonac-sodium
    C01566 Cyanamide
    C01633 1-Decanol
    C18399 Ethephon
    C18532 Ethychlozate
    C01699 Gibberellin A3
    C10942 Inabenfide
    C18474 Maleic hydrazide
    C18538 Prohydrojasmon
    C18541 Trinexapac-ethyl
Rodenticides
  Coumarin rodenticides
    C18694 Brodifacoum
    C18596 Bromadiolone
    C16806 Coumatetralyl
    C16807 Difenacoum
    C18695 Difethialone
    C18696 Flocoumafen
    C01541 Warfarin
  Inorganic rodenticides
    C11906 Sodium arsenite
    C18567 Thallium sulfate
    C18674 Zinc phosphide
  Organofluorine rodenticides
    C18675 Fluoroacetamide
    C18588 Sodium fluoroacetate
  Others
    C18676 alpha-Chlorohydrin
    C18697 Bromethalin
    C18707 Chloralose
    C18514 Chlorophacinone
    C18698 Diphenadione
    C06522 Strychnine
Others
  Bird repellent
    C16207 Anthraquinone
  Fumigant
    C07092 1,4-Dichlorobenzene
  Insect repellents
    C11233 Dimethyl phthalate
    C18830 Ethyl 3-(N-butylacetamido)propionate
    C02499 2-Hydroxybiphenyl
    C18795 MGK 264
    C10935 N,N-Diethyl-m-toluamide
  Molluscacide
    C18744 Metaldehyde
  Synergist
    C18880 Piperonyl butoxide

Obsolete pesticides:
Fungicides
  Amide fungicides
    C18907 Benodanil
    C18908 Chloraniformethan
    C18909 Cyprofuram
    C18912 Furmecyclox
    C18913 Mebenil
    C18914 Pyracarbolid
    C18916 Trichlamide
  Antibiotic fungicides
    C06685 Cycloheximide
    C06686 Griseofulvin
  Carbamate fungicides
    C18917 Cypendazole
    C18918 Thiophanate
  Conazole fungicides
    C11235 Diclobutrazol
    C11293 Etaconazole
    C18919 Furconazole-cis
  Dicarboximide fungicides
    C18928 Dichlozoline
    C18921 Myclozolin
  Organophosphorus fungicides
    C18925 Ditalimfos
    C18926 Phosdiphen
    C18927 Triamiphos
  Pyridine fungicides
    C18930 Buthiobate
    C18931 Pyridinitril
  Pyrimidine fungicides
    C18784 Dimethirimol
    C18828 Ethirimol
    C18932 Triarimol
  Others
    C18935 Anilazine
    C18924 Benquinox
    C18923 Carbamorph
    C18933 Chloranil
    C11252 Chloroneb
    C18936 Chlorquinox
    C18922 Dinocton 6
    C18929 Drazoxolon
    C18937 Fenaminosulf
    C18938 Fenitropan
    C18920 Fluoromidine
    C18939 Fluotrimazole
    C18941 Halacrinate
    C18942 Mecarbinzid
    C18934 Metsulfovax
    C18943 Prothiocarb
    C18944 Quinacetol sulfate
    C18945 Thicyofen
    C18946 Thioquinox
    C18149 Tributyltin oxide
Herbicides
  Amide herbicides
    C19043 Allidochlor
    C19044 Benzoylprop-ethyl
    C19045 Butenachlor
    C19046 Chloranocryl
    C14584 Chlorobenside
    C11041 Chlorthiamid
    C19047 Isocarbamid
    C19048 Quinonamid
    C18896 Tebutam
  Anilide herbicides
    C19049 Cypromid
    C19050 Delachlor
    C19051 Diethatyl-ethyl
    C19052 Flamprop
    C19053 Monalide
    C19054 Perfluidone
  Benzoic acid herbicides
    C19056 Chloramben
    C19057 Tricamba
  Carbanilate herbicides
    C19059 Barban
    C19060 Chlorbufam
    C19061 Phenisopham
    C19062 SWEP
  Dinitroaniline herbicides
    C19063 Isopropalin
    C19064 Nitralin
    C19065 Profluralin
  Diphenyl ether herbicides
    C19066 Chlomethoxyfen
    C11063 Chlornitrofen
    C11064 Fluorodifen
    C11065 Nitrofen
  Nitrophenol herbicides
    C14302 Dinoseb
    C19119 Dinoseb acetate
    C19068 Medinoterb acetate
  Phenoxy herbicides
    C19069 Bromofenoxim
    C19070 Clofop
    C19071 Disul
    C19072 Erbon
    C18527 Fluazifop
    C19073 Isoxapyrifop
  Phenylurea herbicides
    C19074 Buturon
    C11009 Chlorbromuron
    C19075 Chloroxuron
    C19076 Difenoxuron
    C19121 Fenthiaprop
    C11224 Fenuron
    C19077 Fenuron-TCA
    C19086 Methiuron
    C18793 Metobromuron
    C19087 Monuron
    C19088 Monuron-TCA
    C19089 Parafluron
    C19090 Phenobenzuron
  Thiocarbamate herbicides
    C19094 Diallat
    C19095 Ethiolate
    C19096 Sulfallate
    C19097 Vernolate
  Triazine herbicides
    C19098 Atraton
    C19099 Aziprotryne
    C19100 Desmetryn
    C19101 Dipropetryn
    C19102 Eglinazine
    C19103 Ipazine
    C19104 Methoprotryne
    C19105 Proglinazine
    C19106 Secbumeton
  Urea herbicides
    C19058 Benzthiazuron
    C19109 Cycluron
    C19092 Ethidimuron
    C19110 Isonoruron
    C19111 Noruron
    C19093 Thiazafluron
  Others
    C19112 Buthidazole
    C19113 Calcium carbimide
    C19114 Chlorfenac
    C19115 Chlorfenprop-methyl
    C19116 Credazine
    C19117 Cyometrinil
    C19118 Dimexano
    C19120 Dixanthogen
    C11024 Fenoxaprop-ethyl
    C19091 Haloxydine
    C19122 Hexachloroacetone
    C19055 Hexaflurate
    C19108 Isocil
    C19107 Isomethiozin
    C18433 Karbutilate
    C19123 Methazole
    C19124 Methoxyphenone
    C11194 Morfamquat
    C19125 Naphthalic anhydride
    C19126 Oxapyrazon
    C19067 Potassium cyanate
    C19127 Proxan
    C19128 Pydanon
    C19149 TCA-ethadyl
    C19129 Terbucarb
    C19130 Tridiphane
Insecticides
  Carbamate insecticide
    C18906 Aldoxycarb
    C11071 Aminocarb
    C18948 Bufencarb
    C18949 Butacarb
    C18950 Carbanolate
    C18951 Cloethocarb
    C18953 Dioxacarb
    C18954 Nitrilacarb
    C18955 Promacyl
    C18956 Promecarb
  Organochlorine insecticides
    C07552 Aldrin
    C18958 Bromocyclen
    C18959 Chlorbicyclen
    C13718 Dieldrin
    C18124 Endrin
    C14185 Heptachlor
    C18960 Isobenzan
    C18961 Isodrin
    C18962 Kelevan
    C14184 Mirex
    C15470 Toxaphene
  Organophosphorus insecticides
    C18963 Amidithion
    C18964 Athidathion
    C18965 Bromofos
    C18966 Bromophos-ethyl
    C18968 Carbophenothion
    C18969 Chlorphoxim
    C18970 Chlorthiophos
    C18971 Crotoxyphos
    C18972 Crufomate
    C18973 Cyanofenphos
    C18974 Cyanthoate
    C18975 Demephion-O
    C18977 Demeton-O
    C18978 Demeton-S
    C18979 Demeton-S-methylsulphon
    C18398 Dichlofenthion
    C18980 Dimefox
    C17877 Dioxation
    C18982 Endothion
    C18983 Ethoate-methyl
    C18985 Etrimfos
    C18986 Fenchlorphos
    C14510 Fensulfothion
    C18987 Fonofos
    C18988 Formothion
    C18989 Fosmethilan
    C18999 Fosthietan
    C19002 Iodofenphos
    C19000 IPSP
    C19001 Isazofos
    C11002 Isofenphos
    C19003 Leptophos
    C19004 Lythidathion
    C19005 Mecarphon
    C19006 Menazon
    C19007 Mephosfolan
    C19008 Mipafox
    C18984 Oxydeprofos
    C19009 Oxydisulfoton
    C19010 Phenkapton
    C19011 Phosfolan
    C19012 Pirimiphos-ethyl
    C19013 Propaphos
    C19014 Prothoate
    C18981 Salithion
    C19015 Schradan
    C19148 S-Seven
    C19016 Sulprofos
    C19017 TEPP
    C19018 Trichloronat
  Acaricides
    C19019 Aramite
    C13619 Arsenous oxide
    C19020 Azothoate
    C19021 Benzoximate
    C19022 Binapacryl
    C19023 Chlorfenethol
    C19024 Chlorfenson
    C19025 Chlorfensulphide
    C19037 Chloromebuform
    C19026 Chloromethiuron
    C14574 Chlorobenzilate
    C19027 Chloropropylate
    C19028 Dialifor
    C19038 Dinex
    C19029 Fenazaflor
    C19030 Fenson
    C19031 Fluenetil
    C19032 Tetrasul
  Nematicides
    C19035 Diamidafos
    C19036 Thionazin
  Others
    C14746 Chlordimeform
    C10989 Fluvalinate
    C19039 Malonoben
    C08705 Ryanodine
    C08142 Sodium fluoride
    C19040 Sodium hexafluorosilicate
Insect growth regulators
  Juvenile hormone mimics
    C19042 Kinoprene
  Mite growth regulators
    C19041 Flubenzimine
Plant growth regulators
  Auxins
    C14532 Fenoprop
    C07100 2,4,5-Trichlorophenoxyacetic acid
  Growth inhibitors / retardants
    C19132 Glyphosine
    C19133 Piproctanyl
  Others
    C19131 Etacelasil
    C19134 Heptopargil
    C19135 Triapenthenol
Rodenticides
  Coumarin rodenticides
    C16805 Coumachlor
    C18599 Coumafuryl
  Others
    C19136 ANTU
    C19137 Bisthiosemi
    C19138 Crimidine
    C19139 Norbormide
    C19140 Phosacetim
    C19141 Pindone
    C08880 Scilliroside
Others
  Fumigants
    C01998 Acrylonitrile
    C19033 Carbon disulfide
    C19034 1,2-Dichloropropane
    C00829 Naphthalene
  Insect repellents
    C19142 Butopyronoxyl
    C14214 Dibutyl phthalate
    C19143 Dibutyl succinate
    C14271 Ethohexadiol
  Molluscacide
    C19144 Trifenmorph
  Synergists
    C19147 Piperonyl sulfoxide
    C19145 Propyl isome
    C19146 Sesamex

Name of this hierarchy: Pesticides
KEGG BRITE hierarchy br08007
